n ATP + Calmodulin + n Ubiquitin <=> n AMP + n Diphosphate + (Ubiquitin)n-calmodulin
KEGG reaction R05193

Equation:
n ATP + Calmodulin + n Ubiquitin <=> n AMP + n Diphosphate + (Ubiquitin)n-calmodulin

Compounds:
* ATP (C00002, C10H16N5O13P3)
* Diphosphate (C00013, H4P2O7)
* AMP (C00020, C10H14N5O7P)
* Calmodulin (C00391)
* Ubiquitin (C00496)
* (Ubiquitin)n-calmodulin (C03330)
